benzyloxycarbonyltyrosyl-valyl-alanyl-aspartic acid fluoromethyl ketone
Homo sapiens, Comparative Toxicogenomics Database, MeSH C460579

Interactions in context:
- benzyloxycarbonyltyrosyl-valyl-alanyl-aspartic acid fluoromethyl ketone inhibits the reaction [bisphenol A results in increased expression of BAK1 protein] (PMID 35439536)
- benzyloxycarbonyltyrosyl-valyl-alanyl-aspartic acid fluoromethyl ketone inhibits the reaction [bisphenol A results in decreased expression of BCL2 protein] (PMID 35439536)
- benzyloxycarbonyltyrosyl-valyl-alanyl-aspartic acid fluoromethyl ketone inhibits the reaction [bisphenol A affects the expression of CASP1 mRNA] (PMID 35439536)
- benzyloxycarbonyltyrosyl-valyl-alanyl-aspartic acid fluoromethyl ketone inhibits the reaction [bisphenol A affects the expression of CASP1 protein] (PMID 35439536)
- benzyloxycarbonyltyrosyl-valyl-alanyl-aspartic acid fluoromethyl ketone inhibits the reaction [Paclitaxel results in increased expression of and results in increased cleavage of CASP1 protein] (PMID 31993881)
- benzyloxycarbonyltyrosyl-valyl-alanyl-aspartic acid fluoromethyl ketone inhibits the reaction [Paclitaxel results in increased expression of CASP1 mRNA] (PMID 31993881)
- benzyloxycarbonyltyrosyl-valyl-alanyl-aspartic acid fluoromethyl ketone inhibits the reaction [bisphenol A results in increased expression of CASP3 protein] (PMID 35439536)
- benzyloxycarbonyltyrosyl-valyl-alanyl-aspartic acid fluoromethyl ketone inhibits the reaction [bisphenol A results in increased expression of GSDMD mRNA] (PMID 35439536)
- benzyloxycarbonyltyrosyl-valyl-alanyl-aspartic acid fluoromethyl ketone inhibits the reaction [bisphenol A results in increased expression of GSDMD protein] (PMID 35439536)
- benzyloxycarbonyltyrosyl-valyl-alanyl-aspartic acid fluoromethyl ketone inhibits the reaction [Paclitaxel results in increased expression of and results in increased cleavage of GSDMD protein] (PMID 31993881)
- benzyloxycarbonyltyrosyl-valyl-alanyl-aspartic acid fluoromethyl ketone inhibits the reaction [Paclitaxel results in increased expression of IL18 mRNA] (PMID 31993881)
- benzyloxycarbonyltyrosyl-valyl-alanyl-aspartic acid fluoromethyl ketone inhibits the reaction [Paclitaxel results in increased secretion of IL18 protein] (PMID 31993881)
- benzyloxycarbonyltyrosyl-valyl-alanyl-aspartic acid fluoromethyl ketone inhibits the reaction [bisphenol A affects the expression of IL1B mRNA] (PMID 35439536)
- benzyloxycarbonyltyrosyl-valyl-alanyl-aspartic acid fluoromethyl ketone inhibits the reaction [Paclitaxel results in increased expression of and results in increased cleavage of IL1B protein] (PMID 31993881)
- benzyloxycarbonyltyrosyl-valyl-alanyl-aspartic acid fluoromethyl ketone inhibits the reaction [Paclitaxel results in increased expression of IL1B mRNA] (PMID 31993881)
- benzyloxycarbonyltyrosyl-valyl-alanyl-aspartic acid fluoromethyl ketone inhibits the reaction [Paclitaxel results in increased secretion of IL1B protein] (PMID 31993881)
- benzyloxycarbonyltyrosyl-valyl-alanyl-aspartic acid fluoromethyl ketone inhibits the reaction [bisphenol A results in increased expression of NLRP3 mRNA] (PMID 35439536)
- benzyloxycarbonyltyrosyl-valyl-alanyl-aspartic acid fluoromethyl ketone inhibits the reaction [bisphenol A results in increased expression of NLRP3 protein] (PMID 35439536)
- benzyloxycarbonyltyrosyl-valyl-alanyl-aspartic acid fluoromethyl ketone inhibits the reaction [MK-8776 results in increased degradation of and results in decreased expression of PML protein mutant form] (PMID 37406967)

Effects on cell and tissue processes:
- benzyloxycarbonyltyrosyl-valyl-alanyl-aspartic acid fluoromethyl ketone inhibits the reaction [bisphenol A results in increased apoptotic process], in Brain (PMID 35439536)
- benzyloxycarbonyltyrosyl-valyl-alanyl-aspartic acid fluoromethyl ketone inhibits the reaction [Paclitaxel results in increased cell death], in Nasopharynx, Cell Line, Tumor (PMID 31993881)
- benzyloxycarbonyltyrosyl-valyl-alanyl-aspartic acid fluoromethyl ketone inhibits the reaction [perfluorodecanoic acid promotes the reaction [Oleic Acid results in increased lipid droplet formation]], in Hep G2 Cells (PMID 36423729)
- benzyloxycarbonyltyrosyl-valyl-alanyl-aspartic acid fluoromethyl ketone inhibits the reaction [bisphenol A affects regulation of mitochondrial membrane potential], in Brain (PMID 35439536)
- benzyloxycarbonyltyrosyl-valyl-alanyl-aspartic acid fluoromethyl ketone inhibits the reaction [perfluorodecanoic acid promotes the reaction [[Oleic Acid affects triglyceride metabolic process] which results in increased abundance of Triglycerides]], in Hep G2 Cells, Intracellular Space (PMID 36423729)
